General BMP4 cellular signalling pathway
Bone Morphogenetic Protein 4 Signalling in Neural Stem and Progenitor Cells during Development and after Injury. Alistair E. Cole, et al. Stem Cells Int. 2016;2016:9260592. PMC4884839, F1

General BMP4 cellular signalling pathway. BMP4 dimers may bind to preformed complexes (PFCs, A), in which BMPRI Type I and Type II receptors are already bound at the cell surface, or by firstly binding to the Type I receptor and inducing the Type II receptor to the complex (BMP-induced signalling complex or BISC, B). Repulsive guidance molecules (RGMa, DRAGON, etc.) may enhance binding of the BMP4 dimer to the Type I receptors in both PFC and BISC binding (C). In the canonical SMAD-dependent pathway, the constitutively active Type II receptor kinase domain phosphorylates a glycine-serine-rich area known as the “GS box” on the Type I receptor (D). The activated Type I receptor sequentially phosphorylates receptor-associated SMADs (SMAD1, SMAD5, and SMAD8 in the case of BMP4) (E). These receptor-associated SMADs then form complexes with Co-SMAD4 (F), enter the nucleus, and further associate with cobinding partners including p300, CBP, STATs, and others (G). These heteromeric complexes then act as transcription factors to regulate the expression of neuronal and glial gene products (H). Extracellular inhibitors of the BMP4, such as noggin, bind BMP4 prior to receptor binding (I). Pseudoreceptors such as BAMBI bind BMP4 dimers but do not propagate downstream signalling activity to a lack of an intracellular kinase domain (J). Other inhibitory intracellular factors include SMAD6, SMAD7, and SMURF. SMAD6 competes with SMAD4 for binding to receptor-associated SMADs (K), SMAD7 blocks the kinase domain of BMP Type I receptors (L), and SMURF mediates ubiquitination and subsequent proteasomal degradation of receptor SMAD1, SMAD5, and SMAD8 (M). Other SMAD-independent pathways may be activated by BMP4, such as MAPK/p38, JNK, Erk, and PI3K (MAPK/p38 pathway shown in this figure).
